# ANXA1
Type: protein
Organism: Homo sapiens
Identifier: P04083
Protein name: Annexin A1

Curated causal relations that act on it:
1. EGFR (Epidermal growth factor receptor) up-regulates ANXA1 by phosphorylation at Tyr21 (IENEEQEyVQTVKSS).
  Evidence (PMID 24103589; Homo sapiens): The authors identified several phosphorylated residues by a combination of peptide mapping and sequence analysis and showed that recombinant pp60c-src phosphorylates annexin a1 near its amino terminus, at tyrosine 21 (tyr21). Also polyoma virus middle t/pp60c-src complex, recombinant pp50v-abl, and the egf receptor/kinase phosphorylated the same tyrosine residue. It was also shown that serine 27 residue of anxa1 is the primary site phosphorylated by protein kinase c (pkc). In the same study, the threonine 41 residue has been identified as a pkc substrate as well. The adenosine cyclic 3_,5_-phosphate dependent protein kinase a (pka) phosphorylates anxa1 in its carboxyl-terminal core at the threonine 216 residue (thr216) [2].Finally in 2013 caron et al. showed the relevance of y21 phosphorylation for the anxa1 stability. In fact the authors demonstrated that the tyrosine 21 phosphorylation is crucial for anxa1 sumoylation induced by egf
2. PRKCA (Protein kinase C alpha type) up-regulates ANXA1 by phosphorylation at Ser27 (EYVQTVKsSKGGPGS).
  Evidence (PMID 24103589; Homo sapiens): The authors identified several phosphorylated residues by a combination of peptide mapping and sequence analysis and showed that recombinant pp60c-src phosphorylates annexin a1 near its amino terminus, at tyrosine 21 (tyr21). Also polyoma virus middle t/pp60c-src complex, recombinant pp50v-abl, and the egf receptor/kinase phosphorylated the same tyrosine residue. It was also shown that serine 27 residue of anxa1 is the primary site phosphorylated by protein kinase c (pkc). In the same study, the threonine 41 residue has been identified as a pkc substrate as well. The adenosine cyclic 3_,5_-phosphate dependent protein kinase a (pka) phosphorylates anxa1 in its carboxyl-terminal core at the threonine 216 residue (thr216) [2].The phosphorylation of serine 27 is essential for annexin a1 membrane localization.
3. PRKCB (Protein kinase C beta type) up-regulates ANXA1 by phosphorylation at Ser27 (EYVQTVKsSKGGPGS).
  Evidence (PMID 24103589; Homo sapiens): The authors identified several phosphorylated residues by a combination of peptide mapping and sequence analysis and showed that recombinant pp60c-src phosphorylates annexin a1 near its amino terminus, at tyrosine 21 (tyr21). Also polyoma virus middle t/pp60c-src complex, recombinant pp50v-abl, and the egf receptor/kinase phosphorylated the same tyrosine residue. It was also shown that serine 27 residue of anxa1 is the primary site phosphorylated by protein kinase c (pkc). In the same study, the threonine 41 residue has been identified as a pkc substrate as well. The adenosine cyclic 3_,5_-phosphate dependent protein kinase a (pka) phosphorylates anxa1 in its carboxyl-terminal core at the threonine 216 residue (thr216) [2].The phosphorylation of serine 27 is essential for annexin a1 membrane localization.
4. PRKCG (Protein kinase C gamma type) up-regulates ANXA1 by phosphorylation at Ser27 (EYVQTVKsSKGGPGS).
  Evidence (PMID 24103589; Homo sapiens): The authors identified several phosphorylated residues by a combination of peptide mapping and sequence analysis and showed that recombinant pp60c-src phosphorylates annexin a1 near its amino terminus, at tyrosine 21 (tyr21). Also polyoma virus middle t/pp60c-src complex, recombinant pp50v-abl, and the egf receptor/kinase phosphorylated the same tyrosine residue. It was also shown that serine 27 residue of anxa1 is the primary site phosphorylated by protein kinase c (pkc). In the same study, the threonine 41 residue has been identified as a pkc substrate as well. The adenosine cyclic 3_,5_-phosphate dependent protein kinase a (pka) phosphorylates anxa1 in its carboxyl-terminal core at the threonine 216 residue (thr216) [2].The phosphorylation of serine 27 is essential for annexin a1 membrane localization.
5. PRKCH (Protein kinase C eta type) up-regulates ANXA1 by phosphorylation at Ser27 (EYVQTVKsSKGGPGS).
  Evidence (PMID 24103589; Homo sapiens): The authors identified several phosphorylated residues by a combination of peptide mapping and sequence analysis and showed that recombinant pp60c-src phosphorylates annexin a1 near its amino terminus, at tyrosine 21 (tyr21). Also polyoma virus middle t/pp60c-src complex, recombinant pp50v-abl, and the egf receptor/kinase phosphorylated the same tyrosine residue. It was also shown that serine 27 residue of anxa1 is the primary site phosphorylated by protein kinase c (pkc). In the same study, the threonine 41 residue has been identified as a pkc substrate as well. The adenosine cyclic 3_,5_-phosphate dependent protein kinase a (pka) phosphorylates anxa1 in its carboxyl-terminal core at the threonine 216 residue (thr216) [2].The phosphorylation of serine 27 is essential for annexin a1 membrane localization.
6. SRC (Proto-oncogene tyrosine-protein kinase Src) up-regulates ANXA1 by phosphorylation at Tyr21 (IENEEQEyVQTVKSS).
  Evidence (PMID 24103589; Homo sapiens): The authors identified several phosphorylated residues by a combination of peptide mapping and sequence analysis and showed that recombinant pp60c-src phosphorylates annexin a1 near its amino terminus, at tyrosine 21 (tyr21). Also polyoma virus middle t/pp60c-src complex, recombinant pp50v-abl, and the egf receptor/kinase phosphorylated the same tyrosine residue. It was also shown that serine 27 residue of anxa1 is the primary site phosphorylated by protein kinase c (pkc). In the same study, the threonine 41 residue has been identified as a pkc substrate as well. The adenosine cyclic 3_,5_-phosphate dependent protein kinase a (pka) phosphorylates anxa1 in its carboxyl-terminal core at the threonine 216 residue (thr216) [2].Finally in 2013 caron et al. showed the relevance of y21 phosphorylation for the anxa1 stability. In fact the authors demonstrated that the tyrosine 21 phosphorylation is crucial for anxa1 sumoylation induced by egf
7. TRPM7 (Transient receptor potential cation channel subfamily M member 7) up-regulates ANXA1 by phosphorylation at Ser5 (sEFLKQAW).
  Evidence (PMID 24103589; Homo sapiens): Trpm7 was responsible for phosphorylation of the serine 5 (ser5) residue [29]. In 2009, the study focused on an association between anxa1 and trpm7 confirmed the presence of a trpm7/annexin a1/mg2_+ complex, suggesting a novel pathway in bradykinin signaling, dependent on pkc and c-src [30]. Even though that pathway is not fully characterized, the same team that discovered the ser5 phosphorylation of anxa1 also reported crucial relevance of this modification for anxa1 membrane binding and especially for the interaction between annexin a1 and its known partner, the calcium binding protein s100a11
8. SPI1 (Transcription factor PU.1) represses the expression of ANXA1 by transcriptional regulation (indirect).
  Evidence (PMID 19428102; Homo sapiens): Identification of annexin 1 as a PU.1 target gene in leukemia cells. PU.1 is a master regulator, and critical for the developmen tof a common progenitor for lymphoid-myeloid cell lineages in the hematopoietic system. From microarray analysis, we found that several genes including annexin 1 were markedly induced in K562PU.1KD cells. Annexin 1 is a calcium- and phospholipid-binding protein and increased expression leads to the constitutive activation of extracellular signal-regulated kinase (ERK)
9. SRC (Proto-oncogene tyrosine-protein kinase Src) acts, with unknown effect, on ANXA1 by phosphorylation at Thr216 (AGERRKGtDVNVFNT).
  Evidence (PMID 24103589; Homo sapiens): Location of sites in human lipocortin i that are phosphorylated by protein tyrosine kinases and protein kinases a and cthe primary site of phosphorylation by protein kinase c was also near the amino terminus at ser-27. The major site of phosphorylation by adenosine cyclic 3',5'-phosphate dependent protein kinase was on the carboxy-terminal half of the molecule at thr-216